A KEGG ortholog group

Pathways
- Mitophagy - yeast (map04139)

This ortholog is mitochondrial distribution and morphology protein 10.
KEGG ortholog K17774
Symbol: MDM10

Genes in model organisms
- Saccharomyces cerevisiae (budding yeast): MDM10
- Schizosaccharomyces pombe (fission yeast): mdm10
